NOTCH1 Sinaling In The Ear (SPIKE map)

Organism: Homo sapiens

During the development of the inner ear, the Notch cell signaling pathway has an inductive function in defining the pro-sensory patches from which the differentiated cells arise and influence cell fate decisions. In addition, Notch signaling has a key role in controlling the pattern of sensory hair cells and supporting cells in the ear through lateral inhibition. Several Notch ligands are expressed in the ear, but their individual roles in relation to the two functions of Notch signaling are unclear. Combining and presenting all the Notch partners in a map may lead to new directions of research.

Compartments: SPIKE_cell

Species
- Active_PAX8: GeneID 7849
- Active_SOX2: GeneID 6657
- Active_HES5: GeneID 388585
- Active_HES1: GeneID 3280
- Active_STAT1: GeneID 6772
- Active_NOTCH1: GeneID 4851
- Active_TNF: GeneID 7124
- Active_CCL2: GeneID 6347
- Active_ICAM1: GeneID 3383
- Active_FGF3: GeneID 2248
- Active_TCF3: GeneID 6929
- Active_SIX1: GeneID 6495
- Active_ZIC1: GeneID 7545
- Active_SOX9: GeneID 6662
- Active_XPO6: GeneID 23214
- Active_JAG2: GeneID 3714
- Active_PAX2: GeneID 5076
- Active_NOS2: GeneID 4843
- Active_PTGS2: GeneID 5743
- Active_DACH2: GeneID 117154
- Active_ATOH1: GeneID 474
- Active_ID1: GeneID 3397
- Active_ID2: GeneID 3398
- Active_GFI1: GeneID 2672
- Active_SKP2: GeneID 6502
- Active_LHX3: GeneID 8022
- Active_FOXI1: GeneID 2299
- Active_DLL1: GeneID 28514
- Active_LFNG: GeneID 3955
- Active_FGF10: GeneID 2255
- Active_FOXI2: GeneID 399823
- Active_IL10: GeneID 3586
- Active_MIR21: GeneID 406991
- Active_MIR1-2: symbol Active_MIR1_2; GeneID 406905
- Active_DACH1: GeneID 1602
- Active_MAPK8: GeneID 5599
- Active_WNT1: GeneID 7471
- Active_EGR1: GeneID 1958
- Active_GATA3: GeneID 2625
- Active_MIR1-1: symbol Active_MIR1_1; GeneID 406904
- Active_NUMB: GeneID 8650
- Active_DLX5: GeneID 1749
- Active_CDKN1B: GeneID 1027
- Active_CD44: GeneID 960
- Active_POU4F3: GeneID 5459
- Active_CDKN1A: GeneID 1026
- Active_SPARC: GeneID 6678
- Active_SKP1: GeneID 6500
- Active_OTX2: GeneID 5015
- Active_RBPJ: GeneID 3516
- Active_OTX1: GeneID 5013
- Active_BARHL1: GeneID 56751
- Active_ID3: GeneID 3399
- Active_BDNF: GeneID 627
- Active_RBX1: GeneID 9978
- Active_NTF3: GeneID 4908
- Active_FBXO2: GeneID 26232
- Active_SPRY2: GeneID 10253
- Active_SPRY1: GeneID 10252
- Active_GBX2: GeneID 2637
- Active_CXCL2: GeneID 2920
- Active_BMP4: GeneID 652
- Active_JAG1: GeneID 182
- Active_HCN2: GeneID 610
- Active_G6PD: GeneID 2539
- Active_HCN4: GeneID 10021
- Active_EYA1: GeneID 2138
- Active_HBEGF: GeneID 1839
- Active_HMX3: GeneID 340784
- Active_IL6: GeneID 3569
- Active_MIR221: GeneID 407006
- Active_MIR222: GeneID 407007
- Active_SCF-FBXW7: symbol Active_SCF; GeneID 6500; GeneID 9978
- Active_NOTCH1-RBPJ (RBPSUH): symbol Active_NOTCH1_RBPJ; GeneID 4851; GeneID 3516
- Active_AP-1 JUN:FOS: symbol Active_AP_1_I
- Active_Caseine Kinase 2: symbol Active_CK2
- mir_221: GeneID 407006; GeneID 407007
- mir_1: GeneID 406904; GeneID 406905
- NonActive_SPRY2: GeneID 10253
- NonActive_PAX8: GeneID 7849
- NonActive_BMP4: GeneID 652
- NonActive_FGF10: GeneID 2255
- NonActive_FGF3: GeneID 2248
- NonActive_SIX1: GeneID 6495
- NonActive_HMX3: GeneID 340784
- NonActive_GATA3: GeneID 2625
- NonActive_FOXI2: GeneID 399823
- NonActive_CDKN1B: GeneID 1027
- NonActive_JAG1: GeneID 182
- NonActive_WNT1: GeneID 7471
- NonActive_DLX5: GeneID 1749
- NonActive_SPRY1: GeneID 10252
- NonActive_NOTCH1: GeneID 4851
- NonActive_GBX2: GeneID 2637
- NonActive_ATOH1: GeneID 474
- NonActive_PAX2: GeneID 5076
- NonActive_TCF3: GeneID 6929
- NonActive_HES5: GeneID 388585
- NonActive_HES1: GeneID 3280
- NonActive_JAG2: GeneID 3714
- NonActive_DLL1: GeneID 28514
- NonActive_SOX9: GeneID 6662
- NonActive_HCN4: GeneID 10021
- NonActive_BDNF: GeneID 627
- NonActive_HCN2: GeneID 610
- NonActive_G6PD: GeneID 2539
- NonActive_XPO6: GeneID 23214
- mRNA_LFNG: GeneID 3955
- mRNA_OTX2: GeneID 5015
- mRNA_HMX3: GeneID 340784
- mRNA_DLX5: GeneID 1749
- mRNA_OTX1: GeneID 5013
- mRNA_HBEGF: GeneID 1839
- mRNA_CD44: GeneID 960
- mRNA_ATOH1: GeneID 474
- mRNA_CXCL2: GeneID 2920
- mRNA_TNF: GeneID 7124
- mRNA_SPARC: GeneID 6678
- mRNA_DACH1: GeneID 1602
- mRNA_DACH2: GeneID 117154
- mRNA_IL6: GeneID 3569
- mRNA_BDNF: GeneID 627
- mRNA_POU4F3: GeneID 5459
- mRNA_GFI1: GeneID 2672
- mRNA_PAX2: GeneID 5076
- mRNA_EYA1: GeneID 2138
- mRNA_CDKN1A: GeneID 1026
- mRNA_BARHL1: GeneID 56751
- mRNA_SIX1: GeneID 6495
- mRNA_IL10: GeneID 3586
- mRNA_HES5: GeneID 388585
- mRNA_MIR21: GeneID 406991
- mRNA_ID3: GeneID 3399
- mRNA_PTGS2: GeneID 5743
- mRNA_NTF3: GeneID 4908
- mRNA_CCL2: GeneID 6347
- mRNA_LHX3: GeneID 8022
- mRNA_SOX2: GeneID 6657
- mRNA_ICAM1: GeneID 3383
- mRNA_BMP4: GeneID 652
- mRNA_CDKN1B: GeneID 1027
- mRNA_JAG1: GeneID 182
- mRNA_NOS2: GeneID 4843
- mRNA_NOTCH1: GeneID 4851

Reactions
1. SCF-FBXW7_containment: Active_SKP1 + Active_RBX1 <=> Active_SCF-FBXW7
2. NOTCH1-RBPJ (RBPSUH)_containment: Active_NOTCH1 + Active_RBPJ <=> Active_NOTCH1-RBPJ (RBPSUH)
3. AP-1 JUN:FOS_containment: (nothing) => Active_AP-1 JUN:FOS
4. Caseine Kinase 2_containment: (nothing) => Active_Caseine Kinase 2
5. Regulation_of_MIR21_on_SPRY2_using_N/A: NonActive_SPRY2 => Active_SPRY2
   inhibitor: Active_MIR21
6. Regulation_of_NOTCH1_on_PAX8_using_Other: NonActive_PAX8 => Active_PAX8
   catalyst: Active_NOTCH1
7. Regulation_of_SIX1_on_BMP4_using_N/A: NonActive_BMP4 => Active_BMP4
   catalyst: Active_SIX1
8. Regulation_of_SIX1_on_FGF10_using_Dephosphorylation (dephosphorylation): NonActive_FGF10 => Active_FGF10
   catalyst: Active_SIX1
9. Regulation_of_SIX1_on_FGF3_using_Other: NonActive_FGF3 => Active_FGF3
   catalyst: Active_SIX1
10. Regulation_of_CK2_on_SIX1_using_Phosphorylation (phosphorylation): NonActive_SIX1 => Active_SIX1
   inhibitor: Active_Caseine Kinase 2
11. Regulation_of_SIX1_on_HMX3_using_Dephosphorylation (dephosphorylation): NonActive_HMX3 => Active_HMX3
   catalyst: Active_SIX1
12. Regulation_of_SIX1_on_GATA3_using_Dephosphorylation (dephosphorylation): NonActive_GATA3 => Active_GATA3
   catalyst: Active_SIX1
13. Regulation_of_NOTCH1_on_FOXI2_using_Other: NonActive_FOXI2 => Active_FOXI2
   inhibitor: Active_NOTCH1
14. Regulation_of_WNT1_on_FOXI2_using_Other: NonActive_FOXI2 => Active_FOXI2
   inhibitor: Active_WNT1
15. Regulation_of_JAG1_on_CDKN1B_using_Other: NonActive_CDKN1B => Active_CDKN1B
   catalyst: Active_JAG1
16. Regulation_of_SCF_on_CDKN1B_using_Ubiquitination (ubiquitination): NonActive_CDKN1B => Active_CDKN1B
   inhibitor: Active_SCF-FBXW7
17. Regulation_of_WNT1_on_JAG1_using_Other: NonActive_JAG1 => Active_JAG1
   catalyst: Active_WNT1
18. Regulation_of_NOTCH1_on_WNT1_using_Other: NonActive_WNT1 => Active_WNT1
   catalyst: Active_NOTCH1
19. Regulation_of_WNT1_on_DLX5_using_Other: NonActive_DLX5 => Active_DLX5
   catalyst: Active_WNT1
20. Regulation_of_MIR21_on_SPRY1_using_N/A: NonActive_SPRY1 => Active_SPRY1
   inhibitor: Active_MIR21
21. Regulation_of_WNT1_on_NOTCH1_using_Other: NonActive_NOTCH1 => Active_NOTCH1
   catalyst: Active_WNT1
22. Regulation_of_NUMB_on_NOTCH1_using_N/A: NonActive_NOTCH1 => Active_NOTCH1
   inhibitor: Active_NUMB
23. Regulation_of_WNT1_on_GBX2_using_Other: NonActive_GBX2 => Active_GBX2
   catalyst: Active_WNT1
24. Regulation_of_ZIC1_on_ATOH1_using_Physical Interaction (conformational transition): NonActive_ATOH1 => Active_ATOH1
   inhibitor: Active_ZIC1
25. Regulation_of_WNT1_on_PAX2_using_Other: NonActive_PAX2 => Active_PAX2
   catalyst: Active_WNT1
26. Regulation_of_ID3_on_TCF3_using_Physical Interaction (conformational transition): NonActive_TCF3 => Active_TCF3
   inhibitor: Active_ID3
27. Regulation_of_ATOH1_on_HES5_using_Physical Interaction (conformational transition): NonActive_HES5 => Active_HES5
   catalyst: Active_ATOH1
28. Regulation_of_WNT1_on_PAX8_using_Other: NonActive_PAX8 => Active_PAX8
   catalyst: Active_WNT1
29. Regulation_of_HES5_on_ATOH1_using_Physical Interaction (conformational transition): NonActive_ATOH1 => Active_ATOH1
   inhibitor: Active_HES5
30. Regulation_of_WNT1_on_HES1_using_Other: NonActive_HES1 => Active_HES1
   catalyst: Active_WNT1
31. Regulation_of_NOTCH1_on_NOTCH1_using_Other: NonActive_NOTCH1 => Active_NOTCH1
   catalyst: Active_NOTCH1
32. Regulation_of_NOTCH1_on_JAG2_using_Physical Interaction (conformational transition): NonActive_JAG2 => Active_JAG2
   inhibitor: Active_NOTCH1
33. Regulation_of_NOTCH1_on_HES1_using_Other: NonActive_HES1 => Active_HES1
   catalyst: Active_NOTCH1
34. Regulation_of_NOTCH1_on_DLL1_using_Physical Interaction (conformational transition): NonActive_DLL1 => Active_DLL1
   inhibitor: Active_NOTCH1
35. Regulation_of_WNT1_on_SOX9_using_Other: NonActive_SOX9 => Active_SOX9
   catalyst: Active_WNT1
36. Regulation_of_MIR221_on_CDKN1B_using_N/A: NonActive_CDKN1B => Active_CDKN1B
   inhibitor: Active_MIR221
37. Regulation_of_MIR222_on_CDKN1B_using_N/A: NonActive_CDKN1B => Active_CDKN1B
   inhibitor: Active_MIR222
38. Regulation_of_MIR1-1_on_HCN4_using_N/A: NonActive_HCN4 => Active_HCN4
   inhibitor: Active_MIR1-1
39. Regulation_of_MIR1-2_on_HCN4_using_N/A: NonActive_HCN4 => Active_HCN4
   inhibitor: Active_MIR1-2
40. Regulation_of_MIR1-1_on_BDNF_using_N/A: NonActive_BDNF => Active_BDNF
   inhibitor: Active_MIR1-1
41. Regulation_of_MIR1-2_on_BDNF_using_N/A: NonActive_BDNF => Active_BDNF
   inhibitor: Active_MIR1-2
42. Regulation_of_MIR1-1_on_HCN2_using_N/A: NonActive_HCN2 => Active_HCN2
   inhibitor: Active_MIR1-1
43. Regulation_of_MIR1-2_on_HCN2_using_N/A: NonActive_HCN2 => Active_HCN2
   inhibitor: Active_MIR1-2
44. Regulation_of_MIR1-1_on_G6PD_using_N/A: NonActive_G6PD => Active_G6PD
   inhibitor: Active_MIR1-1
45. Regulation_of_MIR1-2_on_G6PD_using_N/A: NonActive_G6PD => Active_G6PD
   inhibitor: Active_MIR1-2
46. Regulation_of_MIR1-1_on_XPO6_using_N/A: NonActive_XPO6 => Active_XPO6
   inhibitor: Active_MIR1-1
47. Regulation_of_MIR1-2_on_XPO6_using_N/A: NonActive_XPO6 => Active_XPO6
   inhibitor: Active_MIR1-2
48. Regulation_of_SIX1_on_LFNG_using_Translational Regulation (translation): mRNA_LFNG => Active_LFNG
   catalyst: Active_SIX1
49. Regulation_of_SIX1_on_OTX2_using_Transcription Regulation (transcription): mRNA_OTX2 => Active_OTX2
   catalyst: Active_SIX1
50. Regulation_of_SIX1_on_HMX3_using_Translational Regulation (translation): mRNA_HMX3 => NonActive_HMX3
   inhibitor: Active_SIX1
51. Regulation_of_SIX1_on_DLX5_using_Transcription Regulation (transcription): mRNA_DLX5 => NonActive_DLX5
   inhibitor: Active_SIX1
52. Regulation_of_SIX1_on_OTX1_using_Transcription Regulation (transcription): mRNA_OTX1 => Active_OTX1
   catalyst: Active_SIX1
53. Regulation_of_AP-1_I_on_HBEGF_using_Transcription Regulation (transcription): mRNA_HBEGF => Active_HBEGF
   catalyst: Active_AP-1 JUN:FOS
54. Regulation_of_AP-1_I_on_CD44_using_Transcription Regulation (transcription): mRNA_CD44 => Active_CD44
   catalyst: Active_AP-1 JUN:FOS
55. Regulation_of_ID3_on_ATOH1_using_Transcription Regulation (transcription): mRNA_ATOH1 => NonActive_ATOH1
   inhibitor: Active_ID3
56. Regulation_of_ID2_on_ATOH1_using_Transcription Regulation (transcription): mRNA_ATOH1 => NonActive_ATOH1
   inhibitor: Active_ID2
57. Regulation_of_AP-1_I_on_CXCL2_using_Transcription Regulation (transcription): mRNA_CXCL2 => Active_CXCL2
   catalyst: Active_AP-1 JUN:FOS
58. Regulation_of_ID1_on_ATOH1_using_Transcription Regulation (transcription): mRNA_ATOH1 => NonActive_ATOH1
   inhibitor: Active_ID1
59. Regulation_of_AP-1_I_on_TNF_using_Transcription Regulation (transcription): mRNA_TNF => Active_TNF
   catalyst: Active_AP-1 JUN:FOS
60. Regulation_of_AP-1_I_on_SPARC_using_Transcription Regulation (transcription): mRNA_SPARC => Active_SPARC
   inhibitor: Active_AP-1 JUN:FOS
61. Regulation_of_SIX1_on_DACH1_using_Transcription Regulation (transcription): mRNA_DACH1 => Active_DACH1
   inhibitor: Active_SIX1
62. Regulation_of_SIX1_on_DACH2_using_Transcription Regulation (transcription): mRNA_DACH2 => Active_DACH2
   inhibitor: Active_SIX1
63. Regulation_of_AP-1_I_on_IL6_using_Transcription Regulation (transcription): mRNA_IL6 => Active_IL6
   catalyst: Active_AP-1 JUN:FOS
64. Regulation_of_POU4F3_on_BDNF_using_Transcription Regulation (transcription): mRNA_BDNF => NonActive_BDNF
   catalyst: Active_POU4F3
65. Regulation_of_ATOH1_on_POU4F3_using_Transcription Regulation (transcription): mRNA_POU4F3 => Active_POU4F3
   catalyst: Active_ATOH1
66. Regulation_of_POU4F3_on_GFI1_using_Transcription Regulation (transcription): mRNA_GFI1 => Active_GFI1
   catalyst: Active_POU4F3
67. Regulation_of_SIX1_on_PAX2_using_Transcription Regulation (transcription): mRNA_PAX2 => NonActive_PAX2
   catalyst: Active_SIX1
68. Regulation_of_SOX2_on_ATOH1_using_Transcription Regulation (transcription): mRNA_ATOH1 => NonActive_ATOH1
   catalyst: Active_SOX2
69. Regulation_of_SIX1_on_EYA1_using_Transcription Regulation (transcription): mRNA_EYA1 => Active_EYA1
   inhibitor: Active_SIX1
70. Regulation_of_AP-1_I_on_CDKN1A_using_Transcription Regulation (transcription): mRNA_CDKN1A => Active_CDKN1A
   inhibitor: Active_AP-1 JUN:FOS
71. Regulation_of_ATOH1_on_BARHL1_using_Transcription Regulation (transcription): mRNA_BARHL1 => Active_BARHL1
   catalyst: Active_ATOH1
72. Regulation_of_FOXI1_on_SIX1_using_Transcription Regulation (transcription): mRNA_SIX1 => NonActive_SIX1
   catalyst: Active_FOXI1
73. Regulation_of_AP-1_I_on_IL10_using_Transcription Regulation (transcription): mRNA_IL10 => Active_IL10
   catalyst: Active_AP-1 JUN:FOS
74. Regulation_of_RBPJ_on_HES5_using_Transcription Regulation (transcription)